A human signalling or metabolic network element (an asterisk marks a variant)

Definition
(ICAM3,VCAM1,FG,FN1) -> ITGAD+ITGB2 -> (Adaptor,FAK,Src)

Steps
1) (ICAM3,VCAM1,FG,FN1) ((ICAM3, VCAM1, (FGA, FGB, FGG), FN1)) activates ITGAD+ITGB2.
2) ITGAD+ITGB2 activates (Adaptor,FAK,Src) ((((FLNA, FLNB), (TLN1, TLN2), (ACTN4, ACTN1), PXN, VCL, (FERMT1, FERMT2, FERMT3), (PARVA, PARVB, PARVG), (LIMS1, LIMS2)), PTK2, SRC)).

Genes
* ICAM3; intercellular adhesion molecule 3 (GeneID 3385)
* VCAM1; vascular cell adhesion molecule 1 (GeneID 7412)
* FGA; fibrinogen alpha chain (GeneID 2243)
* FGB; fibrinogen beta chain (GeneID 2244)
* FGG; fibrinogen gamma chain (GeneID 2266)
* FN1; fibronectin 1 (GeneID 2335)
* ITGAD; integrin subunit alpha D (GeneID 3681)
* ITGB2; integrin subunit beta 2 (GeneID 3689)
* FLNA; filamin A (GeneID 2316)
* FLNB; filamin B (GeneID 2317)
* TLN1; talin 1 (GeneID 7094)
* TLN2; talin 2 (GeneID 83660)
* ACTN4; actinin alpha 4 (GeneID 81)
* ACTN1; actinin alpha 1 (GeneID 87)
* PXN; paxillin (GeneID 5829)
* VCL; vinculin (GeneID 7414)
* FERMT1; FERM domain containing kindlin 1 (GeneID 55612)
* FERMT2; FERM domain containing kindlin 2 (GeneID 10979)
* FERMT3; FERM domain containing kindlin 3 (GeneID 83706)
* PARVA; parvin alpha (GeneID 55742)
* PARVB; parvin beta (GeneID 29780)
* PARVG; parvin gamma (GeneID 64098)
* LIMS1; LIM zinc finger domain containing 1 (GeneID 3987)
* LIMS2; LIM zinc finger domain containing 2 (GeneID 55679)
* PTK2; protein tyrosine kinase 2 (GeneID 5747)
* SRC; SRC proto-oncogene, non-receptor tyrosine kinase (GeneID 6714)

Name of this network: Integrin alphaDbeta2 signaling
KEGG network element N01977, Homo sapiens
Type: Reference

Network maps
* Integrin signaling (nt06548)

Pathways
* Integrin signaling (hsa04518)

References
* Goodman SL and Picard M. Integrins as therapeutic targets. Trends Pharmacol Sci 33:405-12 (2012) doi:10.1016/j.tips.2012.04.002
* Takada Y et al. The integrins. Genome Biol 8:215 (2007) doi:10.1186/gb-2007-8-5-215
* Pang X et al. Targeting integrin pathways: mechanisms and advances in therapy. Signal Transduct Target Ther 8:1 (2023) doi:10.1038/s41392-022-01259-6
